MNXR162479: Acyl Coenzyme A Oxidase

Reaction: cis,cis-tetradeca-5,8-dienoyl-CoA (MNXM1364054) + O2 (MNXM735438) = 4 H(+) (MNXM1) + H2O2 (MNXM732620) + Trans-2-Cis,Cis-5,8-Tetradecatrienoyl Coenzyme A (MNXM744479)
Mass and charge balanced.
Compounds:
- cis,cis-tetradeca-5,8-dienoyl-CoA (MNXM1364054; chebi:70713), C35H58N7O17P3S, charge 0, SMILES CCCCC/C=C\C/C=C\CCCC(=O)SCCNC(=O)CCNC(=O)[C@H](O)C(C)(C)COP(=O)(O)OP(=O)(O)OC[C@H]1O[C@@H](N2C=NC3=C2N=CN=C3N)[C@H](O)[C@@H]1OP(=O)(O)O
- O2 (MNXM735438; chebi:15379), O2, charge 0, SMILES O=O
- H(+) (MNXM1; mnx:PROTON), H, charge 1, SMILES [H+]
- H2O2 (MNXM732620; chebi:16240), H2O2, charge 0, SMILES [H]OO[H]
- Trans-2-Cis,Cis-5,8-Tetradecatrienoyl Coenzyme A (MNXM744479; biggM:CE2432), C35H52N7O17P3S, charge -4, SMILES CCCCC/C=C\C/C=C\C/C=C/C(=O)SCCNC(=O)CCNC(=O)C(O)C(C)(C)COP(=O)([O-])OP(=O)([O-])OCC1O[C@H](N2C=NC3=C2N=CN=C3N)C(O)C1OP(=O)([O-])[O-]

The same reaction in each source database:
- BiGG RE2998M (Acyl Coenzyme A Oxidase): Hydrogen peroxide + Trans-2-Cis,Cis-5,8-Tetradecatrienoyl Coenzyme A = O2 O2 + Cis,Cis-Myristo-5,8-Dienoyl Coenzyme A
